H2BC14 (Homo sapiens): relations recorded in Comparative Toxicogenomics Database
This database curates links between chemicals and genes. Its gene-to-gene pairs are inferred by rule, often only because both genes are linked to the same chemical, so the cited papers may not show a direct effect.

H2BC14 has its expression controlled by BMP4 [PMID 34480604]; EGF [PMID 34480604]; FGF1 [PMID 34480604]; FGF2 [PMID 34480604]; FGF9 [PMID 34480604]; HGF [PMID 34480604]; INHBA [PMID 34480604]; WNT3A [PMID 34480604].
H2BC14 has its state changed by OGA.
H2BC14 is affected by (-)-epigallocatechin 3-gallate [PMID 22079256]; 17beta-estradiol [PMID 22574217, 31614463]; Arsenic Trioxide [PMID 15761015]; CHIR 99021 [PMID 34480604]; Dasatinib [PMID 20579391]; L-ascorbic acid [PMID 34480604]; L-ascorbic acid 2-phosphate [PMID 34480604]; Licochalcone B [PMID 33647349]; N,N,N',N'-tetrakis(2-pyridylmethyl)ethylenediamine [PMID 19013360]; XAV939 [PMID 34480604]; aflatoxin B1 [PMID 27153756]; alpha phellandrene [PMID 25075043]; antimycin A [PMID 33512557]; arotinoid acid [PMID 34480604]; benzo[a]pyrene [PMID 22316170, 25690898, 33044785]; berberine [PMID 27311644]; bisphenol A [PMID 29275510]; bisphenol F [PMID 31601247]; chromium(6+) [PMID 30690063]; cobalt dichloride [PMID 19320972]; copper(II) sulfate [PMID 19549813, 20599845]; cortisol [PMID 34480604]; deguelin [PMID 33512557]; diallyl trisulfide [PMID 16344271]; dimethylarsinous acid [PMID 23876855].
H2BC14 is affected by dioxygen [PMID 26516004]; enzyme inhibitor [PMID 23301498]; ethanol [PMID 23378141]; fenpyroximate [PMID 33512557]; folic acid [PMID 23378141, 24657277]; fulvestrant [PMID 31601247]; lucanthone [PMID 21148553]; methotrexate [PMID 24449571, 24657277]; methylisothiazolinone [PMID 31629900]; nickel sulfate [PMID 22714537]; paracetamol [PMID 22230336]; paraquat [PMID 35182771]; potassium chromate [PMID 22079256, 22714537]; silicon dioxide [PMID 23806026]; sodium arsenite [PMID 23876855, 24516582, 34032870]; tebufenpyrad [PMID 33512557].